ZNF20 (zinc finger protein 20)
Signalling relations curated in SPIKE. Organism: Homo sapiens.

Interacts with: HAP1 (IP) [PMID 16169070, 16713569]